PDIA4 (protein disulfide isomerase family A, member 4)
Signalling relations curated in SPIKE. Organism: Homo sapiens.

Interacts with: IKBKE (Y2H) [PMID 17145710, 17353931]; TRAF6 (Y2H) [PMID 17145710, 17353931]; EIF2B1 (Y2H) [PMID 17145710, 17353931]; PDIA3 (IP) [PMID 17170699]; HLA-B (Y2H) [PMID 17145710, 17353931]; PRKAB1 (Y2H) [PMID 17145710, 17353931]; H2AX (IP) [PMID 20000738]